Reaction: 8-hydroxy-dATP + H2O = diphosphate + 8-oxo-dAMP
Not balanced or not checked.
Compounds:
- 8-hydroxy-dATP (MNXM1103399; sabiorkM:29142)
- H2O (WATER; mnx:WATER), H2O, charge 0, SMILES [H]O[H]
- diphosphate (MNXM11; chebi:33019), HO7P2, charge -3, SMILES [H]OP(=O)([O-])OP(=O)([O-])[O-]
- 8-oxo-dAMP (MNXM819942; chebi:71361), C10H12N5O7P, charge -2, SMILES NC1=NC=NC2=C1NC(=O)N2[C@H]1C[C@H](O)[C@@H](COP(=O)([O-])[O-])O1

The same reaction in each source database:
- SABIO-RK: H2O + 8-hydroxy-dATP = Diphosphate + 8-hydroxy-dAMP

Names: 2-hydroxy-dATP diphosphatase
EC numbers: 3.6.1.56 (2-hydroxy-dATP diphosphatase)
Source identifiers: SABIO-RK 13673
MetaNetX MNXR132226
